regulation of immune response enabled by sigirr Drer
Organism: Danio rerio
Type: Gene Ontology causal activity model
Gene products: sigirr

Activities:
1. activity of sigirr [mutant phenotype: PMID 41120022]
   is causally upstream of or within regulation of immune response [mutant phenotype: PMID 41120022]
2. activity of sigirr [mutant phenotype: PMID 41120022]
   is causally upstream of or within defense response to bacterium [mutant phenotype: PMID 41120022]